ADGRE4P (Homo sapiens): relations recorded in Comparative Toxicogenomics Database

ADGRE4P is affected by benzo[a]pyrene [PMID 22316170]; perfluorohexanesulfonic acid [PMID 25812627]; perfluorononanoic acid [PMID 25812627]; perfluorooctanoic acid [PMID 25812627]; sulforaphane [PMID 26833863].